MNXR191502: [1-(2-amino-4-methylpentanamido)ethenyl]phosphonate glycyltransferase

Reaction: [1-(2-amino-4-methylpentanamido)ethenyl]phosphonate (MNXM1105013) + a glycyl-[tRNAGly] (MNXM162943) = desmethyl dehydrophos (MNXM1364668) + a tRNAGly (MNXM90340)
Not balanced or not checked.
Compounds:
- [1-(2-amino-4-methylpentanamido)ethenyl]phosphonate (MNXM1105013; metacycM:CPD-12972), C8H17N2O4P, charge 0, SMILES C=C(NC(=O)[C@@H]([NH3+])CC(C)C)P(=O)([O-])O
- a glycyl-[tRNAGly] (MNXM162943; metacycM:Charged-GLY-tRNAs), C30H38N12O22P3*, charge -2, SMILES [*]OP(=O)([O-])OC[C@H]1O[C@@H](N2C=CC(N)=NC2=O)[C@H](O)[C@@H]1OP(=O)([O-])OC[C@H]1O[C@@H](N2C=CC(N)=NC2=O)[C@H](O)[C@@H]1OP(=O)([O-])OC[C@H]1O[C@@H](N2C=NC3=C(N)N=CN=C32)[C@H](OC(=O)C[NH3+])[C@@H]1O
- desmethyl dehydrophos (MNXM1364668; seedM:cpd23667), C10H19N3O5P, charge -1, SMILES C=C([N-]C(=O)[C@H](CC(C)C)NC(=O)C[NH3+])P(=O)([O-])O
- a tRNAGly (MNXM90340; metacycM:GLY-tRNAs), C28H34N11O21P3*, charge -3, SMILES [*]OP(=O)([O-])OC[C@H]1O[C@@H](N2C=CC(N)=NC2=O)[C@H](O)[C@@H]1OP(=O)([O-])OC[C@H]1O[C@@H](N2C=CC(N)=NC2=O)[C@H](O)[C@@H]1OP(=O)([O-])OC[C@H]1O[C@@H](N2C=NC3=C(N)N=CN=C32)[C@H](O)[C@@H]1O
EC numbers: 2.3.2.-

The same reaction in each source database:
- ModelSEED rxn22314 ([1-(2-amino-4-methylpentanamido)ethenyl]phosphonate glycyltransferase; RXN-12012.c): [1-(2-amino-4-methylpentanamido)ethenyl]phosphonate + Charged-GLY-tRNAs = H+ + desmethyl dehydrophos + GLY-tRNAs
